Organism: Homo sapiens
Assembly: Heterodimer

Components:
1. FOS (Protein c-Fos, UniProt P01100), 1 copy
2. JUN (Transcription factor Jun, UniProt P05412), 1 copy

Reactome: R-HSA-450327
PDB structures: 1fos
ChEMBL targets: CHEMBL2111421
Evidence: physical interaction evidence used in manual assertion (ECO:0000353)
References: PMID 7816143, PMID 14668816, PMID 8628277, PMID 9443941, PMID 23661758, PMID 28186491

Complex: bZIP transcription factor complex, FOS-JUN
Complex Portal accession: CPX-486
Also called: AP-1 transcription factor complex FOS-JUN; FOS-JUN complex; c-FOS/c-JUN complex

Transcription factor complex which binds to a specific DNA consensus sequence to regulate transcription. The DNA recognition sequence depends on the composition of the bZIP dimer with the complex either binding to the preferred region of one of the partners or to a novel bZIP cognate site. FOS-JUN is capable of binding DNA on its own or as part of larger, ternary complexes with more specific transcription factor activity.

Properties: Dimerization is mediated by the basic leucine-zipper (bZIP) 60-80 amino acid domain, consisting of a highly conserved DNA binding basic region and a more diversified leucine zipper dimerization region. The latter domain adopts an alpha helical structure where leucine, or leucine-like, side chains line up on the same side of the helix and interact with the alpha helix of the leucine zipper of the other family member to enable dimer formation. DNA binding specificity appears to be linked to low-affinity binding sites which guide transcription factors to their cognate target sites. The FOS-JUN heterodimer grips the major groove with its N-terminal domains. Capable of binding the DNA in different orientations with respect to the DNA axis. May form heterotetramers.

Gene Ontology: nucleus (GO:0005634); transcriptional activator activity, RNA polymerase II transcription regulatory region sequence-specific binding (GO:0001228); AP1 complex (GO:0035976); regulation of transcription from RNA polymerase II promoter (GO:0006357); RNA polymerase II transcription regulatory region sequence-specific DNA binding (GO:0000977)